Aminoglutethimide
Equus caballus, Comparative Toxicogenomics Database, MeSH D000616

Interactions in context:
- Aminoglutethimide inhibits the reaction [CGA protein results in increased abundance of Acetaldehyde] (PMID 22285649)
